Relations of Homo sapiens ZNF567 in Comparative Toxicogenomics Database, through Pathway Commons
Gene-to-gene relations here were derived automatically, often by joining two papers through a shared chemical. They need not mean that one gene acts on the other.

ZNF567 has its expression controlled by NOG [PMID 27188386].
ZNF567 has its state changed by AQP7 [PMID 11972053, 32406909]; AQP9 [PMID 11972053, 19341753, 32406909]; AS3MT [PMID 28537708, 32406909]; CTSL [PMID 23968587, 32406909]; GSTO1 [PMID 16930657, 32406909]; PNP [PMID 12928150, 19248796, 32406909]; SLCO1B1 [PMID 16479312, 32406909].
ZNF567 is affected by (-)-epigallocatechin 3-gallate [PMID 35701726]; 17beta-estradiol [PMID 22574217]; 4-(ethoxymethylene)-2-phenyloxazol-5-one [PMID 23999411]; aflatoxin B1 [PMID 20106945]; arsenite(3-) [PMID 32406909]; bisphenol A [PMID 31601247, 31715268]; clorgyline [PMID 19691856]; cyclosporin A [PMID 20106945]; dicrotophos [PMID 28302478]; dorsomorphin [PMID 27188386]; ethyl methanesulfonate [PMID 23649840]; formaldehyde [PMID 20655997]; fulvestrant [PMID 31601247]; hydrogen peroxide [PMID 18951874]; methyl methanesulfonate [PMID 23649840]; succimer [PMID 26378955]; trichostatin A [PMID 26272509, 27188386]; urethane [PMID 28818685]; valproic acid [PMID 23179753, 27188386].
ZNF567 is in a complex with G3BP1.